Causal activity model. Organism: Danio rerio.

1. activity of arhgef7b [mutant phenotype: PMID 41543887]
   is causally upstream of or within regulation of blood-brain barrier permeability [mutant phenotype: PMID 41543887]

Gene products: arhgef7b

Model: Brain vasculature development enabled by arhgef7b Drer